COL10A1 (Homo sapiens): relations recorded in Comparative Toxicogenomics Database
Gene-to-gene relations here were derived automatically, often by joining two papers through a shared chemical. They need not mean that one gene acts on the other.

COL10A1 has its expression controlled by PTH [PMID 27608943].
COL10A1 is affected by 17beta-estradiol [PMID 31614463]; 2,4,6-tribromophenol [PMID 31675489]; 2,4-dibromophenyl 2,4,6-tribromophenyl ether [PMID 31675489]; 2-palmitoylglycerol [PMID 37199045]; 3,3',5,5'-tetrabromobisphenol A [PMID 31675489]; Lactic Acid [PMID 30851411]; Resveratrol [PMID 23557933]; S-(1,2-dichlorovinyl)-L-cysteine [PMID 35811015]; alginic acid [PMID 16371897]; aluminium oxide [PMID 19464052]; berberine [PMID 26478571]; bisphenol A [PMID 31601247, 31675489]; decabromodiphenyl ether [PMID 31675489]; dexamethasone [PMID 25286332, 26468166, 27608943]; fulvestrant [PMID 31601247]; lipopolysaccharide [PMID 35811015]; silicon dioxide [PMID 25895662].